A compound

Properties:
* Formula: C16H16O3
* Exact mass: 256.1099
* Mol weight: 256.30

Reactions:
* S-Adenosyl-L-methionine + 3-Methoxy-4',5-dihydroxy-trans-stilbene <=> S-Adenosyl-L-homocysteine + this compound (R09871, EC 2.1.1.240)
* 2 S-Adenosyl-L-methionine + Resveratrol <=> 2 S-Adenosyl-L-homocysteine + this compound (R09872, EC 2.1.1.240)

Pathways:
* Stilbenoid, diarylheptanoid and gingerol biosynthesis (map00945)
* Biosynthesis of secondary metabolites (map01110)

Classification:
* Lipids > PK  Polyketides > PK13 Aromatic polyketides > PK1309 Diphenyl ethers, biphenyls, dibenzyls and stilbenes
* Phytochemical compounds > Shikimate / acetate-malonate pathway derived compounds > Stilbenoids > Stilbenes
* Secondary metabolites in pathway maps [br08011.html] > Biosynthetic pathways and modules of secondary metabolites

This compound is Pterostilbene.
KEGG compound C10287

Cross-references:
* CAS: 537-42-8
* PubChem: 12473
* LIPIDMAPS: LMPK13090015
* KNApSAcK: C00002902
* PDB-CCD: 3RL[PDBj]
* NIKKAJI: J11.562B
